The Mambalgin (Mambalgin) Family (TC 8.B.23)
============================================

Transporter Classification Database family. Class 8: Accessory Factors Involved in Transport; subclass 8.B: Ribosomally synthesized protein/peptide toxins/agonists that target channels and carriers. Superfamily: Aerolysin Superfamily. 7 transport systems.

8.B.23.1.1  Mambalgin 1 of 78 aas
Example: Mambalgin 1 of Dendroaspis polylepis polylepis (Black mamba) [Spiders]
Protein: P0DKR6 - Mambalgin-1 - Dendroaspis polylepis polylepis (Black mamba) - 1 TMS - Secreted
Structures: 2MJY, 5DO6, 5DU1, 5DZ5

8.B.23.1.2  Mambalgin 2 of 57 aas
Example: Mambalgin 2 of Dendroaspis polylepis polylepis (Black mamba) [Spiders]
Protein: P0DKS3 - Mambalgin-2 - Dendroaspis polylepis polylepis (Black mamba) - Secreted
Structures: 2MFA

8.B.23.1.3  Mambalgin 3 of 57 aas
Example: Mambalgin 3 of Dendroaspis angusticeps (Eastern green mamba) (Naja angusticeps) [Spiders]
Protein: C0HJB0 - Mambalgin-3 - Dendroaspis angusticeps (Eastern green mamba) (Naja angusticeps) - Secreted

8.B.23.1.4  Short neurotoxin MS11 of 58 aas
Example: MS11 of Micrurus surinamensis (Surinam coral snake) [Snakes]
Protein: P86094 - Short neurotoxin MS11 - Micrurus surinamensis (Surinam coral snake) - Secreted

8.B.23.2.1  Tx7335 of 63 aas and 1 or 2 TMSs from eastern green mamba snake venom. This toxin activates the potassium channel, KcsA (TC#1.A.1.1.1) (Rivera-Torres et al. 2016). It induces a dose-dependent increase in both open probabilities and mean open times on KcsA in artificial bilayers. The extracellular binding site for Tx7335 is distinct from that of canonical pore-blocker toxins (Rivera-Torres et al. 2016).
Example: Tx7335 of Dendroaspis angusticeps
Protein: C0HJT4 - Toxin Tx7335 - Dendroaspis angusticeps (Eastern green mamba) (Naja angusticeps) - Secreted

8.B.23.2.2  Three finger toxin precursor of 84 aas and 1 N-terminal TMS.
Example: Toxin of Micrurus altirostris
Protein: AED89561.1 - putative three finger toxin precursor - Micrurus altirostris

8.B.23.2.3  Presynaptic neurotoxin, Bucandin of 63 aas. It enhances presynaptic acetylcholine release. The structure is known (Kuhn et al. 2000).
Example: Bucandin of Bungarus candidus (Malayan krait)
Protein: P81782 - Bucandin - Bungarus candidus (Malayan krait) - Secreted
Structures: 1F94, 1IJC